Tricarboxylic acid cycle in Chlamydia felis (strain Fe/C-56) (Chlamydophila felis)

Class: Carbohydrate metabolism

Sub-pathway: succinate from succinyl-CoA (ligase route)
Step 1 of 1: Succinate--CoA ligase [ADP-forming] subunit beta, gene sucC (CF0229), UniProt Q255N7, EC 6.2.1.5
  succinyl-CoA + ADP + phosphate => succinate + ATP + CoA [RHEA:17661]
  succinyl-CoA + GDP + phosphate => GTP + succinate + CoA [RHEA:22120]
  Cofactors: Mg(2+)
  Function: Succinyl-CoA synthetase functions in the citric acid cycle (TCA), coupling the hydrolysis of succinyl-CoA to the synthesis of either ATP or GTP and thus represents the only step of substrate-level phosphorylation in the TCA. The beta subunit provides nucleotide specificity of the enzyme and binds the substrate succinate, while the binding sites for coenzyme A and phosphate are found in the alpha subunit.
  Evidence for the pathway: by sequence model
